formaldehyde oxidation II (glutathione-dependent)

Organisms with evidence: Arabidopsis thaliana
Source: PlantCyc 17.0

Steps:
1. formaldehyde + glutathione => S-(hydroxymethyl)glutathione (EC 4.4.1.22; RXN-2961; spontaneous)
2. S-(hydroxymethyl)glutathione + NAD(P)+ => S-formylglutathione + NAD(P)H + H+ (EC 1.1.1.284; RXN-2962)
   enzyme: S-(hydroxymethyl)glutathione dehydrogenase [Arabidopsis thaliana], encoded by AT5G43940; evidence: PMID 18326829. Note: Glutathione-dependent formaldehyde dehydrogenase (GS-FDH) belongs to the family of class III alcohol dehydrogenases. Glutathione and formaldehyde combine non-enzymatically to form hydroxymethylglutathione, the true substrate of the GS-FDH catalyzed reaction (represented by two reactions below). This enzyme catalyzes the first step in a formaldehyde detoxification pathway. It has also been shown that this enzyme has S-nitrosoglutathione reductase activity.
3. S-formylglutathione + H2O => H+ + formate + glutathione (EC 3.1.2.12; S-FORMYLGLUTATHIONE-HYDROLASE-RXN)
   enzyme: S-formylglutathione hydrolase [Arabidopsis thaliana], encoded by AT2G41530; evidence: PMID 11888210. Note: This protein is believed to act as a homodimer with a molecular mass of ~66 kD (~31 kD per monomer).

Genes (2): AT5G43940, AT2G41530

Identifier: PWY-1801
Pathway class: Formaldehyde Oxidation
References: PMID 11888210, 8944774, 17087842

Summary:
This pathway is required for the detoxification of formaldehyde and occurs in both bacteria and eukaryotes. Two enzymes involved in this pathway have been characterized in Arabidopsis thaliana: S-formylglutathione hydrolase [PMID 11888210] and glutathione-dependent formaldehyde dehydrogenase [PMID 8944774, 17087482].
